The Actinobacterial 1 TMS Holin (A-1 Holin) Family (TC 1.E.32)
============================================================

Transporter Classification Database family. Class 1: Channels/Pores; subclass 1.E: Holins.

The A-1 Holin family is found in actinobacteria, their conjugative plasmids and their phage (Delisle et al. 2006). They are usually about 90 - 140 aas in length.